# fibrinogen-binding protein
KEGG ortholog K14200
Symbol: fib, efb

## Pathways
* Staphylococcus aureus infection (map05150)

## Cross-references
* GO: 0070051

## References
* Jongerius I et al. Staphylococcal complement evasion by various convertase-blocking molecules. J Exp Med 204:2461-71 (2007) PMID:17893203
